Cobalamin regulon
Roseovarius nubinhibens ISM, RegPrecise 3

Biological process: Cobalamin biosynthesis
Effector: Adenosylcobalamin
Regulator family: RF00174
Regulog: Cobalamin - Rhodobacterales
Regulator type: RNA regulatory element
Size: 14 genes in 4 operons
Method: comparative genomics reconstruction; positions are relative to the first gene's start codon

Regulated operons:
- cfrX-cobW-cobN-cobG-cbiC-cbiL-cbiH. Element: GCATTGTCGCCCCTG... at -321 (score 128). Genes: cfrX (ISM_12600): Predicted metal-binding protein; cobW (ISM_12605): CobW GTPase involved in cobalt insertion for B12 biosynthesis; cobN (ISM_12610): CobN component of cobalt chelatase involved in B12 biosynthesis; cobG (ISM_12615): Cobalamin biosynthesis protein CobG; cbiC (ISM_12620): Cobalt-precorrin-8x methylmutase (EC 5.4.1.2); cbiL (ISM_12625): Cobalt-precorrin-2 C20-methyltransferase (EC 2.1.1.130); cbiH (ISM_12630): Cobalt-precorrin-3b C17-methyltransferase.
- ISM_13370. Element: TAGGCTAAAGCTCTC... at -341 (score 104.7). Genes: ISM_13370: hypothetical protein.
- btuF-btuC-btuD-petE. Element: CGGGTGTCACTGCGG... at -322 (score 109.4). Genes: btuF (ISM_07745): ABC transporter (iron.B12.siderophore.hemin) , periplasmic substrate-binding component; btuC (ISM_07740): ABC transporter (iron.B12.siderophore.hemin) , permease component; btuD (ISM_07735): ABC transporter (iron.B12.siderophore.hemin) , ATP-binding component; petE (ISM_07730): Pseudoazurin precursor.
- cbtC-cobF. Element: ATCTCCTTCCATTCG... at -235 (score 117.5). Genes: cbtC (ISM_12665): Predicted cobalt transporter CbtC; cobF (ISM_12670): Precorrin-6A synthase (EC 2.1.1.152).
